XAN transport in Acinetobacter baumannii AYE
Subsystem of Curated model of A. baumannii AYE (BioModels MODEL2406250007), a genome-scale metabolic model of Acinetobacter baumannii AYE. It holds 1 reaction and 1 gene.

- H+ [extracellular space] + Xanthine [extracellular space] => H+ [cytosol] + Xanthine [cytosol]. Xanthine transport in via proton symport, encoded by ABAYE_RS03770.